Organism: Homo sapiens
Source: UniProt tissue, tissue

Members (2):
1. TRA, TRB

Category: Lung (primary site of infection) of IAV infected individuals